Ocean Acidification Affects Redox-Balance and Ion-Homeostasis in the Life-Cycle Stages of Emiliania huxleyi
Ocean Acidification Affects Redox-Balance and Ion-Homeostasis in the Life-Cycle Stages of Emiliania huxleyi . Sebastian D. Rokitta, et al. PLoS One. 2012;7(12):e52212. PMC3530605, F3

Under present-day conditions (∼38.5 Pa CO2), calcification (C) in the coccolith vesicle, and photosynthetic dark reaction (DR) occurring in the chloroplast compete for acquired inorganic carbon (Ci, red). DR fixes Ci into organic carbon (blue) that is channeled through glycolysis (GL) towards mitochondrial oxidation in the tricarboxylic acid cycle (TCA). NADH (purple star) produced in GL and TCA is used to drive mitochondrial ATP generation at the respiratory chain (RC). NADPH (orange star) created in the pentose phosphate pathway (PPP) and photosynthetic light reactions (LR) is used to produce reduced storage compounds like glucans (G) and lipids (L). Under future conditions (∼101.3 Pa CO2), gene expression (GE) is altered and calcification is reduced, probably in consequence of altered plasmalemmal signal transduction (ST) and action-potential signaling at the endomembrane system (EMS). Due to diminished calcification under Ocean Acidification, DR produces more organic carbon. In addition to the intense buildup of glucans, the stimulated activity of the PPP under Ocean Acidification provides more NADPH and promotes lipid synthesis. Enhanced cytosolic levels of NADPH, in turn, result in a down-regulation of NADPH production in the LR.
